# Deubiquitination of H2AK119
KEGG network element N01585, Homo sapiens
Type: Reference

## Definition
PR-DUB -| cPRC1

## Steps
1. PR-DUB (BAP1+(ASXL1, ASXL2, ASXL3)+(OGT+HCFC1+FOXK1, FOXK2+YY1+MBD5, MBD6)) inhibits cPRC1 ((PCGF2, BMI1)+(RING1, RNF2)+(CBX2, CBX4, CBX6, CBX7, CBX8)+(SCMH1, SCML1, SCML2)+(PHC1+PHC2+PHC3)).

## Genes
  BAP1; BRCA1 associated protein 1 (GeneID 8314)
  ASXL1; ASXL transcriptional regulator 1 (GeneID 171023)
  ASXL2; ASXL transcriptional regulator 2 (GeneID 55252)
  ASXL3; ASXL transcriptional regulator 3 (GeneID 80816)
  OGT; O-linked N-acetylglucosamine (GlcNAc) transferase (GeneID 8473)
  HCFC1; host cell factor C1 (GeneID 3054)
  FOXK1; forkhead box K1 (GeneID 221937)
  FOXK2; forkhead box K2 (GeneID 3607)
  YY1; YY1 transcription factor (GeneID 7528)
  MBD5; methyl-CpG binding domain protein 5 (GeneID 55777)
  MBD6; methyl-CpG binding domain protein 6 (GeneID 114785)
  PCGF2; polycomb group ring finger 2 (GeneID 7703)
  BMI1; BMI1 proto-oncogene, polycomb ring finger (GeneID 648)
  RING1; ring finger protein 1 (GeneID 6015)
  RNF2; ring finger protein 2 (GeneID 6045)
  CBX2; chromobox 2 (GeneID 84733)
  CBX4; chromobox 4 (GeneID 8535)
  CBX6; chromobox 6 (GeneID 23466)
  CBX7; chromobox 7 (GeneID 23492)
  CBX8; chromobox 8 (GeneID 57332)
  SCMH1; Scm polycomb group protein homolog 1 (GeneID 22955)
  SCML1; Scm polycomb group protein like 1 (GeneID 6322)
  SCML2; Scm polycomb group protein like 2 (GeneID 10389)
  PHC1; polyhomeotic homolog 1 (GeneID 1911)
  PHC2; polyhomeotic homolog 2 (GeneID 1912)
  PHC3; polyhomeotic homolog 3 (GeneID 80012)

## Network maps
  Epigenetic regulation by Polycomb complexes (nt06523)

## References
  Barbour H et al. Polycomb group-mediated histone H2A monoubiquitination in epigenome regulation and nuclear processes. Nat Commun 11:5947 (2020) doi:10.1038/s41467-020-19722-9
  Chittock EC et al. Molecular architecture of polycomb repressive complexes. Biochem Soc Trans 45:193-205 (2017) doi:10.1042/BST20160173
  Szczepanski AP and Wang L. Emerging multifaceted roles of BAP1 complexes in biological processes. Cell Death Discov 7:20 (2021) doi:10.1038/s41420-021-00406-2
